# CHKA
Type: protein
Organism: Homo sapiens
Identifier: P35790
Protein name: Choline kinase alpha

Curated causal relations that act on it:
KAT5 (Histone acetyltransferase KAT5) up-regulates the activity of CHKA by acetylation at Lys247 (MPFNKEPkWLFGTME).
  Evidence (PMID 34929314; Homo sapiens): Glucose deprivation induces the binding of choline kinase α2 (CHKα2) to lipid droplets, followed by a continuous PTMs to promote lipolysis of lipid droplets, which are in turn mediated by AMPK-dependent CHKα2 Serine 279 phosphorylation and KAT5-dependent CHKα2 Lysine 247 acetylation.

AMPK (complex: PRKAB2, PRKAG1, PRKAA2, PRKAA1, PRKAG3, PRKAG2, PRKAB1) up-regulates the activity of CHKA by phosphorylation at Ser279 (KKLHKLLsYNLPLEL).
  Evidence (PMID 34929314; Homo sapiens, glioblastoma cell): Glucose deprivation induces the binding of choline kinase α2 (CHKα2) to lipid droplets, followed by a continuous PTMs to promote lipolysis of lipid droplets, which are in turn mediated by AMPK-dependent CHKα2 Serine 279 phosphorylation and KAT5-dependent CHKα2 Lysine 247 acetylation.

ATR (Serine/threonine-protein kinase ATR) up-regulates the activity of CHKA by phosphorylation.
  Evidence (PMID 16085356; Homo sapiens): In particular, ATR phosphorylates Chk 1 and ATM signals to Chk 2.

SRC (Proto-oncogene tyrosine-protein kinase Src) up-regulates the activity of CHKA by phosphorylation at Tyr197 (RSLGPKLyGIFPQGR), Tyr333 (LMLIDFEySSYNYRG).
  Evidence (PMID 21822308; Homo sapiens, MCF-7 cell): We find that CHKA forms a complex with EGFR in a c-Src-dependent manner. Endogenous CHKA and EGFR co-immunoprecipitated from a variety of breast cancer cell lines and immortalized mammary epithelial cells. CHKA interacted with the EGFR kinase domain upon c-Src co-overexpression and was phosphorylated in a c-Src-dependent manner on Y197 and Y333.